RHEA:16349: chlorate reductase

Enzyme classification: EC 1.97.1.1, chlorate reductase
Equation: chlorate + AH2 = chlorite + A + H2O
Participants:
- chlorate: CHEBI:49709; formula ClO3, charge -1; SMILES [O-][Cl+2]([O-])[O-]
- AH2 [hydrogen donor]: CHEBI:17499; formula H2R, charge 0; SMILES [H]*[H]
- chlorite: CHEBI:17441; formula ClO2, charge -1; SMILES [O-][Cl+][O-]
- A [hydrogen acceptor]: CHEBI:13193; formula R, charge 0; SMILES *
- H2O [water]: CHEBI:15377; formula H2O, charge 0; SMILES O
Reaction SMILES (left to right): O=Cl(=O)[O-].[H]*[H]>>O=Cl[O-].*.[H]O[H]
Status: approved, chemically balanced.
Gene Ontology function: GO:0047143 chlorate reductase activity
Cross-references: MetaCyc 1.97.1.1-RXN; KEGG R03575

Enzymes curated in Swiss-Prot (2 proteins, 2 organisms):
- Stutzerimonas chloritidismutans (Pseudomonas chloritidismutans): Chlorate reductase subunit alpha (P83448; experimental; PMID:12730181)
- Ideonella dechloratans: clrA, Chlorate reductase subunit alpha (P60068)

Literature: PMID:12730181, PMID:12957948
